CTR3 (SGD:S000004403)
GO-CAM causal activity model. Organism: Saccharomyces cerevisiae S288C.

Annotated activities:
- CTR3 has copper ion transmembrane transporter activity [PMID 10924521]
- CTR3 acts in copper ion import [PMID 10924521]
Other statements:
- CTR3 (located in endoplasmic reticulum) [PMID 26928762]
- CTR3 (located in plasma membrane) [PMID 10924521]